MNXR200470: thioredoxin:protein disulfide reductase

Reaction: a [protein disulfide isomerase] carrying a disulfide bond (MNXM1089733) + a reduced thioredoxin (MNXM741335) = a [protein disulfide isomerase] with reduced L-cysteine residues (MNXM1089819) + an oxidized thioredoxin (MNXM729078)
Mass and charge balanced.
EC numbers: 1.8.4.16 (thioredoxin:protein disulfide reductase)

The same reaction in each source database:
- MetaCyc RXN-24009: a [protein disulfide isomerase] with reduced L-cysteine residues + an oxidized thioredoxin <= a [protein disulfide isomerase] carrying a disulfide bond + a reduced thioredoxin
